MNXR105971: Amino Acid-Polyamine-Organocation (APC)

Reaction: L-citrulline (MNXM732471) [side 1] + L-phenylalanine (MNXM741664) [side 2] = L-citrulline (MNXM732471) [side 2] + L-phenylalanine (MNXM741664) [side 1]
Mass and charge balanced. Transport between compartments.
EC numbers: 2.A.3.8.15

The same reaction in each source database:
- BiGG r2062 (Amino Acid-Polyamine-Organocation (APC)): L-Citrulline [cytosol] + L-Phenylalanine [extracellular] = L-Phenylalanine [cytosol] + L-Citrulline [extracellular]
